Organism: Mycobacterium vanbaalenii PYR-1
Source: RegPrecise 3
Regulator type: RNA regulatory element
Size: 3 genes in 1 operons
Method: comparative genomics reconstruction; positions are relative to the first gene's start codon

Regulated operons:
- Mvan_5356-cbtA-phoE. Element: CGGAATCTGGTGAGA... at -101 (score 22.1). Genes: Mvan_5356: Hypothetical protein; cbtA (Mvan_5355): Predicted cobalt transporter CbtA; phoE (Mvan_5354): Probable phosphoglycerate mutase.

Regulon: Cobalamin regulon
Biological process: Cobalamin biosynthesis
Effector: Adenosylcobalamin
Regulator family: RF00174
Regulog: Cobalamin - Mycobacteriaceae
